Year at the Forefront of Engineering Photosynthesis
A Year at the Forefront of Engineering Photosynthesis. Sophie L. Johnson. Biol Open. 2022 Jul 15;11(7):bio059335. PMC9346289, F2

Integration of the Calvin–Benson–Bassham cycle with native photorespiration and different photorespiratory bypasses. (A) Rubisco oxygenation generates 2-phosphoglycolate that is recycled via the native photorespiratory pathway (black). (B) Alternative pathway 3 (purple) (; ) bypasses photorespiration by metabolising glycolate in the chloroplast. (C) The β-hydroxyaspartate cycle (orange) () generates oxaloacetate from glycolate while conserving more carbon and nitrogen than native photorespiration. (D) E. coli glycolate catabolic pathway (blue) () generates 3-phosphoglycerate for Calvin–Benson–Bassham cycle metabolism without requiring catalytic steps in additional compartments to the chloroplast. (E) Fully synthetic tartronyl-CoA pathway (green) () provides a more direct route for glycolate assimilation than native photorespiration. Enzymes, stoichiometries and co-substrates have been omitted for clarity. 2PG, 2-phosphoglycolate; 3PGA, 3-phosphoglycerate; Asp, aspartate; CBB, Calvin–Benson–Bassham; OAA, oxaloacetate; RuBP, ribulose 1,5-bisphosphate.
